N(6)-methyl-2'-deoxyadenosine 3',5'-diphosphate
organism not stated, Comparative Toxicogenomics Database, MeSH C111914

Interactions in context:
- N(6)-methyl-2'-deoxyadenosine 3',5'-diphosphate binds to and results in decreased activity of P2RY1 protein (PMID 17167068, 17334511)
